fc epsilon receptor i signaling in mast cells

Organism: Homo sapiens
Source: BioCarta (as imported by the Pathway Interaction Database) fcer1pathway2

Outcomes:
- degranulation: activators (+): calcium
- degranulation: activators (+): PKC-beta (PRKCB) {active}
- acid secretion: activators (+): PLA2 (PLA2G1B) {active}

Steps (the source gives no order; links and order are inferred where one step's product is used by another):

1.
Equation: PI3K → PI3K {active}
Enzyme or catalyst: Fc epsilon receptor I/LYN/SYK
Where:
  PI3K = complex of PI3K regulatory subunit polypeptide 1 (PIK3R1), phosphatidylinositol-4,5-bisphosphate 3-kinase (PIK3CA)
  PI3K {active} = complex of PI3K regulatory subunit polypeptide 1 (PIK3R1), phosphatidylinositol-4,5-bisphosphate 3-kinase (PIK3CA)
  Fc epsilon receptor I/LYN/SYK = complex of Fc epsilon receptor I gamma-chain (FCER1G), Fc epsilon receptor I beta-chain (MS4A2), SYK, LYN, Fc epsilon receptor I alpha-chain (FCER1A)
Leads to: step 3

2.
Equation: PI3K → PI3K {active}
Enzyme or catalyst: RAS (HRAS)
Leads to: step 3

3.
Equation: BTK → BTK {active}
Enzyme or catalyst: PI3K {active}
Leads to: step 8, step 7

4.
Equation: SHC/GRB2/SOS-1 → SHC/GRB2/SOS-1 {active}
Enzyme or catalyst: Fc epsilon receptor I/LYN/SYK
Where:
  SHC/GRB2/SOS-1 = complex of GRB2, SHC (SHC1), Sos1
  SHC/GRB2/SOS-1 {active} = complex of GRB2, SHC (SHC1), Sos1
Leads to: step 5

5.
Equation: RAS (HRAS) + guanosine 5`-triphosphate → RAS (HRAS) {active} + nucleoside diphosphate
Enzyme or catalyst: SHC/GRB2/SOS-1 {active}
Leads to: step 14, step 17

6.
Equation: BTK → BTK {active}
Enzyme or catalyst: Fc epsilon receptor I/LYN/SYK
Leads to: step 8, step 7

7.
Equation: RAS (HRAS) + guanosine 5`-triphosphate → RAS (HRAS) {active} + nucleoside diphosphate
Enzyme or catalyst: BTK {active}
Leads to: step 14, step 17

8.
Equation: PLC-gamma (PLCG1) → PLC-gamma (PLCG1) {active}
Enzyme or catalyst: BTK {active}
Leads to: step 9

9.
Equation: PIP2 → IP3 + DAG
Enzyme or catalyst: PLC-gamma (PLCG1) {active}
Leads to: step 10, step 11

10. Transport
Equation: calcium → calcium [cytoplasm]
Enzyme or catalyst: IP3
Leads to: step 11, degranulation

11.
Equation: PKC-beta (PRKCB) → PKC-beta (PRKCB) {active}
Enzyme or catalyst: calcium [cytoplasm] | DAG
Leads to: degranulation

12.
Equation: Vav (VAV1) → Vav (VAV1) {active}
Enzyme or catalyst: Fc epsilon receptor I/LYN/SYK
Leads to: step 13

13.
Equation: RAS (HRAS) + guanosine 5`-triphosphate → RAS (HRAS) {active} + nucleoside diphosphate
Enzyme or catalyst: Vav (VAV1) {active}
Leads to: step 14, step 17

14.
Equation: PAK2 → PAK2 {active}
Enzyme or catalyst: RAS (HRAS) {active}
Leads to: step 15

15.
Equation: MEKK1 (MAP3K1) → MEKK1 (MAP3K1) {active}
Enzyme or catalyst: PAK2 {active}
Leads to: step 16

16.
Equation: MKK4 (MAP2K4) → MKK4 (MAP2K4) {active}
Enzyme or catalyst: MEKK1 (MAP3K1) {active}
Leads to: step 22

17.
Equation: RAF1 → RAF1 {active}
Enzyme or catalyst: RAS (HRAS) {active}
Leads to: step 18

18.
Equation: MEK2 (MAP2K2) + MEK1 (MAP2K1) → MEK1 (MAP2K1) {active} + MEK2 (MAP2K2) {active}
Enzyme or catalyst: RAF1 {active}
Leads to: step 19

19.
Equation: ERK1 (MAPK3) + ERK2 (MAPK1) → ERK1 (MAPK3) {active} + ERK2 (MAPK1) {active}
Location: cytoplasm
Enzyme or catalyst: MEK1 (MAP2K1) {active} | MEK2 (MAP2K2) {active}
Leads to: step 20

20.
Equation: PLA2 (PLA2G1B) → PLA2 (PLA2G1B) {active}
Enzyme or catalyst: ERK2 (MAPK1) {active} [cytoplasm] | ERK1 (MAPK3) {active} [cytoplasm]
Leads to: acid secretion

21.
Equation: MKK4 (MAP2K4) → MKK4 (MAP2K4) {active}
Enzyme or catalyst: MKK7 (MAP2K7)
Leads to: step 22

22.
Equation: JNK (MAPK8) → JNK (MAPK8) {active}
Enzyme or catalyst: MKK4 (MAP2K4) {active}
Leads to: step 23

23.
Equation: c-JUN → c-JUN {active}
Location: nucleus
Enzyme or catalyst: JNK (MAPK8) {active}
Leads to: step 24

24. Gene expression
Activators (+): c-JUN {active} [nucleus]

25.
Equation: c-FOS → c-FOS {active}
Location: nucleus
Enzyme or catalyst: ELK-1 (ELK1) {active}
Leads to: step 26

26. Gene expression
Activators (+): c-FOS {active} [nucleus]

Members (29): BTK, ELK1, FCER1A, FCER1G, FOS, GRB2, HRAS, JUN, LYN, MAP2K1, MAP2K2, MAP2K4, MAP2K7, MAP3K1, MAPK1, MAPK3, MAPK8, MS4A2, PAK2, PIK3CA, PIK3R1, PLA2G1B, PLCG1, PRKCB, RAF1, SHC1, SOS1, SYK, VAV1